foxi3a (ZFIN:ZDB-GENE-031126-3)
GO-CAM causal activity model. Organism: Danio rerio.

Annotated activities:
- foxi3a acts causally upstream of or within epidermal cell differentiation [PMID 16946087]
- foxi3a acts causally upstream of or within ionocyte differentiation [PMID 17555741]
- foxi3a acts causally upstream of or within multicellular organismal-level water homeostasis [PMID 19757382]
- foxi3a acts causally upstream of or within epidermal cell fate specification [PMID 23924428]